Possible Homo sapiens genes, matched automatically to the figure's text: MAPK8, MAPK11, MAPK3, CASP8, MAPK1, CASP4, CASP5, CASP6, CASP7, CASP9, CASP10, CCND1, MAPK13, MAPK14, CASP1, CASP2, CASP3, MAPK12, MAPK9, MAPK10, CASP12, CASP14

Caption: Components of bitter melon decrease levels of Cyclin B1 and Cyclin-D1 while elevating p21 levels, which induces cell cycle arrest. In addition, bitter melon components activate both the caspase-8 and caspase-9 pathways, in turn activating caspase-3 and PARP cleavage and inducing apoptosis. Apoptosis is also induced by activation of the MAPK pathway (phosphorylation of p38, JNK1, and ERK). Interestingly, accumulating evidence supports an increased autophagy in tumor cells exposed to some bitter melon compounds (eg., MCL and a cucurbitane-type triterpene) [, ]. However, since the relationships between apoptosis and autophagy are complicated, including a) autophagy limits apoptosis (cytoprotective autophagy), and b) autophagic cell death (which refers to cell death by autophagy) [], the role of autophagy induction by bitter melon compounds in the fate of tumor cells needs to be further elucidated.
Paper: Emerging Antitumor Activities of the Bitter Melon (Momordica charantia). Evandro Fei Fang, et al. Curr Protein Pept Sci. 2019;20(3):296-301. PMC6486373, Fig. (1)
Pathway figure: Possible mechanisms of the anti-tumor effects of bitter melon
